EC 3.5.1.59: N-carbamoylsarcosine amidase (BRENDA)
Reaction: N-carbamoylsarcosine + H2O = sarcosine + CO2 + NH3
Class: Hydrolases > Acting on carbon-nitrogen bonds, other than peptide bonds > In linear amides
Synonyms: amidase, carbamoylsarcosine, CSHase, N-carbamoylsarcosine amidohydrolase, N-carbamoylsarcosine amidase Ta0454
BRENDA pathways: creatinine degradation
KEGG pathways: Arginine and proline metabolism
MetaCyc pathways: creatinine degradation II

Protein:
- Pseudomonas putida, Arthrobacter sp., Moraxella sp. [Kim 1986, Deeg 1984, Burtscher 1992, Shimizu 1986, Romao 1992, Zajc 1996]
- strains FS23 and FS41; Clostridium sp. [Hermann 1992]
- strains H21 and 0114; Pseudomonas sp. [Shimizu 1986]
- Ta0454 (Q9HKY9); Thermoplasma acidophilum [Luo 2010]

Reaction and mechanism:
- N-carbamoylsarcosine + H2O = sarcosine + CO2 + NH3 (tentative catalytic mechanism); Arthrobacter sp. [Romao 1992]

Natural substrates and products:
- N-carbamoylsarcosine + H2O -> sarcosine + CO2 + NH3 (inducible enzyme); Pseudomonas sp., Pseudomonas putida, Pseudomonas sp. H21 AKU876, Clostridium sp. [Shimizu 1986, Hermann 1992]
- N-carbamoylsarcosine + H2O => sarcosine + CO2 + NH3 (creatine pathway); Pseudomonas putida [Kim 1986]

Substrates and products:
- high substrate specificity: no hydrolysis of substrate analoges (N-carbamoyl amino acids); Arthrobacter sp. [Zajc 1996]
- poor substrates are N-carbamoyl derivatives of DL-tryptophan, DL-phenylalanine, 4-hydroxy-DL-phenylglycine, D-valine, 4-methyl-DL-phenylglycine, DL-2-amino-n-butyric acid, DL-threonine or D-leucine. No substrates are N-carbamoyl derivatives of L-glutamic acid, L-valine, L-tyrosine, L-isoleucine, L-histidine, L-asparagine, DL-aspartic acid, L-serine, DL-methionine or 2-aminoisobutyric acid; Pseudomonas putida [Kim 1986]
- N-carbamoyl-D-alanine + H2O -> ? (hydrolysis at 7% the rate of N-carbamoylsarcosine); Pseudomonas putida [Kim 1986]
- N-carbamoylglycine + H2O -> ? (hydrolysis at 10% the rate of N-carbamoylsarcosine); Pseudomonas putida [Kim 1986]
- N-carbamoylsarcosine + H2O -> sarcosine + CO2 + NH3; Arthrobacter sp., Moraxella sp., Pseudomonas sp., Pseudomonas putida, Pseudomonas sp. H21 AKU876, Clostridium sp., Thermoplasma acidophilum [Deeg 1984, Burtscher 1992, Shimizu 1986, Hermann 1992, Luo 2010]
- N-carbamoylsarcosine + H2O => sarcosine + CO2 + NH3; Arthrobacter sp. [Romao 1992, Zajc 1996]
- N-carbamoylsarcosine + H2O => sarcosine + CO2 + NH3 (best substrate); Pseudomonas putida [Kim 1986]
- N-methyl-N-carbamoyl-D-alanine + H2O -> ? (hydrolysis at 13% the rate of N-carbamoylsarcosine); Pseudomonas putida [Kim 1986]

Metals and ions:
- Zinc (zinc ions play an important role in the favorable substrate bound staes); Thermoplasma acidophilum [Luo 2010]

Inhibitors (-):
- no inhibition by 2 mM MgCl2, FeSO4, CdCl2, MnCl2, BaCl2, FeCl3, CaCl2, PbCl2, DTT or 2-mercaptoethanol, 1 mM 1,10-phenanthroline, 2,2'-dipyridyl, hydrazine, phenylhydrazine, 8-hydroxyquinoline, 4 mM sarcosine, glycine, N-methyl-DL-valine, N-methyl-DL-alanine, N,N-dimethylglycine, N-methylleucine, methylurea, dimethylamine, trimethylamine or diethylamine; Pseudomonas putida [Kim 1986]
- 5,5'-dithiobis(2-nitrobenzoic acid); Arthrobacter sp. [Romao 1992]
- Ag2+; Pseudomonas putida [Kim 1986]
- Cu2+; Pseudomonas putida [Kim 1986]
- glyoxylate; Arthrobacter sp. [Zajc 1996]
- Hg-compounds; Arthrobacter sp. [Romao 1992]
- Hg2+; Pseudomonas putida [Kim 1986]
- NaN3 (weak); Pseudomonas putida [Kim 1986]
- PCMB; Pseudomonas putida [Kim 1986]
- ureidohydoxyacetic acid; Arthrobacter sp. [Zajc 1996]
- Zn2+ (weak); Pseudomonas putida [Kim 1986]

KM:
- 3 mM for N-carbamoylsarcosine; Arthrobacter sp. [Romao 1992]
- 3 mM for N-carbamoylsarcosine (0.1 M Tris-buffer, 25°C); Clostridium sp. [Hermann 1992]
- 3.2 mM for N-carbamoylsarcosine; Pseudomonas putida [Kim 1986]
- 3.5 mM for N-carbamoylsarcosine; Arthrobacter sp. [Zajc 1996]

Specific activity:
- 0.096-0.165 µmol/min/mg (crude extract of cells grown on various inducing substrates); Clostridium sp. [Hermann 1992]
- 0.958 µmol/min/mg; Pseudomonas putida [Kim 1986]
- 2.1 µmol/min/mg; Arthrobacter sp. [Romao 1992]

Function:
- physiological function (involved in the degradation of creatinine); Thermoplasma acidophilum [Luo 2010]

Post-translational modification:
- no glycoprotein; Pseudomonas putida [Kim 1986]

Subunits:
- x * 27000, SDS-PAGE; Pseudomonas putida [Kim 1986]
- tetramer (4 * 35000, SDS-PAGE); Arthrobacter sp. [Romao 1992]
- tetramer (alpha,beta); Arthrobacter sp. [Zajc 1996]

Molecular weight:
- 102000 Da (sedimentation equilibrium method); Pseudomonas putida [Kim 1986]
- 120000 Da (HPLC gel filtration at pH 6); Arthrobacter sp. [Romao 1992]
- 27000 Da (x * 27000, SDS-PAGE); Pseudomonas putida [Kim 1986]
- 35000 Da (4 * 35000, SDS-PAGE); Arthrobacter sp. [Romao 1992]
- 75000 Da (HPLC gel filtration); Pseudomonas putida [Kim 1986]
- 88000 Da (gel filtration); Pseudomonas putida [Kim 1986]

pH optimum:
- 7-8; Pseudomonas putida [Kim 1986]
- 8 (Tris, HEPES or K4P2O7 buffer); Arthrobacter sp. [Romao 1992]
- 8.3 (assay at); Arthrobacter sp. [Zajc 1996]

pH range:
- 5-8.7 (about half-maximal activity at pH 5 and 8.7); Pseudomonas putida [Kim 1986]

Temperature optimum:
- 25 °C (assay at); Arthrobacter sp. [Romao 1992]
- 37 °C; Pseudomonas putida [Kim 1986]

Temperature range:
- 30-50 °C (about half-maximal activity at 30°C and 50°C); Pseudomonas putida [Kim 1986]

pH stability:
- 6-6.5 (stability maximum, phosphate buffer); Arthrobacter sp. [Romao 1992]
- 6-7 (10 min, stable at 40°C); Pseudomonas putida [Kim 1986]

Thermal stability:
- 40 °C (10 min, stable at pH 6-7); Pseudomonas putida [Kim 1986]

Crystal structure:
- structure solved and refined at a resolution of 2.35 A. The enzyme shares a similar fold and a highly conserved C-D-K-catalytic triad, Cys123, Asp9, and Lys90 with the structures of three cysteine hydrolases (PDB codes: 1NBA, 1IM5, and 2HOR). Molecular dynamics simulations of Ta0454/N-carbamoylsarcosine and Ta0454/pyrazinamide complexes are performed to determine the structural basis of the substrate binding pattern for each ligand. The predicted binding free energies suggest that Ta0454 is selective for N-carbamoylsarcosine over pyrazinamide, and zinc ions play an important role in the favorable substrate bound states; Thermoplasma acidophilum [Luo 2010]

Cloning:
- expressed in Escherichia coli; Arthrobacter sp. [Burtscher 1992, Romao 1992, Zajc 1996]
- the small regulatory subunit is cloned, expressed and purified; Thermoplasma acidophilum [Luo 2010]

Purification:
- from recombinant Escherichia coli; Arthrobacter sp. [Romao 1992]
- the small regulatory subunit is cloned, expressed and purified; Thermoplasma acidophilum [Luo 2010]

Names used:
- CSHase; Thermoplasma acidophilum [Luo 2010]
- N-carbamoylsarcosine amidase Ta0454; Thermoplasma acidophilum [Luo 2010]

References:
[Kim 1986] Kim, J.M.; Shimizu, S.; Yamada, H. Purification and characterization of a novel enzyme, N-carbamoylsarcosine amidohydrolase, from Pseudomonas putida 77 (1986), J. Biol. Chem., 261, 11832-11839.
[Deeg 1984] Deeg, R.; R๖der, A.; Siedel, J.; Gauhl, H.; Ziegenhorn, J. Reagent and methods for determining N-carbamoylsarcosine and a new enzyme suitable for this method (1984), Ger. Offen. DE3248145, A1, 18 pp.
[Burtscher 1992] Burtscher, H.; Schumacher, G. Cloning and expression of N-carbamoylsarcosine-amidohydrolase gene of Arthrobacter (1992), Eur. Pat. Appl. , Patent EP476670 A2, 12, 18 pages.
[Shimizu 1986] Shimizu, S.; Kim, J.M.; Shinmen, Y.; Yamada, H. Evaluation of two alternative metabolic pathways for creatinine degradation in microorganisms (1986), Arch. Microbiol., 145, 322-328.
[Romao 1992] Romao, M.J.; Turk, D.; Gomis-Ruth, F.X.; Huber, R.; Schuhmacher, G.; Möllering, H.; Russmann, L. Crystal structure analysis, refinement and enzymatic reaction mechanism of N-carbamoylsarcosine amidohydrolase from Arthrobacter sp. at 2.0 A resolution (1992), J. Mol. Biol., 226, 1111-1130.
[Hermann 1992] Hermann, M.; Knerr, H.J.; Mai, N.; Gro¯, A.; Kaltwasser, H. Creatinine and N-methylhydantoin degradation in two newly isolated Clostridium species (1992), Arch. Microbiol., 157, 395-401.
[Zajc 1996] Zajc, A.; Romano, M.J.; Turk, B.; Huber, R. Crystallographic and fluorescence studies of ligand binding to N-carbamoylsarcosine amidohydrolase from Arthrobacter sp. (1996), J. Mol. Biol., 263, 269-283.
[Luo 2010] Luo, H.B.; Zheng, H.; Zimmerman, M.D.; Chruszcz, M.; Skarina, T.; Egorova, O.; Savchenko, A.; Edwards, A.M.; Minor, W. Crystal structure and molecular modeling study of N-carbamoylsarcosine amidase Ta0454 from Thermoplasma acidophilum (2010), J. Struct. Biol., 169, 304-311.